Glutathione biosynthesis in Chromobacterium violaceum (strain ATCC 12472 / DSM 30191 / JCM 1249 / CCUG 213 / NBRC 12614 / NCIMB 9131 / NCTC 9757 / MK)

Class: Sulfur metabolism

Sub-pathway: glutathione from L-cysteine and L-glutamate
Step 2 of 2: Glutathione synthetase, gene gshB (CV_4275), UniProt Q7NQ65, EC 6.3.2.3
  gamma-L-glutamyl-L-cysteine + glycine + ATP = glutathione + ADP + phosphate + H(+) [RHEA:13557]
  Cofactors: Mg(2+), Mn(2+)
  Evidence for the pathway: by sequence model
